Curated chemical-gene interactions, Comparative Toxicogenomics Database
Organism: Mus musculus

Interactions in context:
- SOA gene polymorphism affects the susceptibility to the compound (PMID 9402622)

Compound: sucrose octaacetate (MeSH C026879)
